N-acylsphingosine (Homo sapiens): relations recorded in HumanCyc
The pairs below are inferred automatically from reactions and complexes. Any citations are for those, not for the pair itself.

N-acylsphingosine is produced from N-acyl-beta-D-galactosylsphingosine [PMID 7601472]; beta-D-glucosyl-N-acylsphingosine.